Zinc fingers ZZ-type
Organism: Homo sapiens
Source: HGNC, mainclass

Members (19):
1. CREBBP, DMD, DRP2, DTNA, DTNB, DYTN, EP300, HERC2, KCMF1, MIB1, MIB2, NBR1, SQSTM1, TADA2A, TADA2B, UTRN, ZSWIM2, ZZEF1, ZZZ3